MNXR182857: nitrous-oxide:ferricytochrome-c oxidoreductase

Reaction: 2 nitric oxide (MNXM1107902) + 2 H(+) (MNXM1) + 2 Cytochrome c2 (MNXM731962) = 2 Cytochrome c3 (MNXM731953) + nitrous oxide (MNXM738430) + H2O (WATER)
Mass and charge balanced.

The same reaction in each source database:
- ModelSEED rxn39261 (nitrous-oxide:ferricytochrome-c oxidoreductase): 2 H+ + 2 Cytochrome c2+ + 2 NO = H2O + 2 Cytochrome c3+ + Nitrous oxide
